MAD2L2 (Homo sapiens): relations recorded in Comparative Toxicogenomics Database
Pathway Commons computed the links between genes from records about chemicals. Many just mean that two genes share a chemical or a treatment in the cited papers.

MAD2L2 has its state changed by AQP7 [PMID 11972053, 32406909]; AQP9 [PMID 11972053, 19341753, 32406909]; AS3MT [PMID 28537708, 32406909]; CTSL [PMID 23968587, 32406909]; GSTO1 [PMID 16930657, 32406909]; PNP [PMID 12928150, 19248796, 32406909]; SLCO1B1 [PMID 16479312, 32406909].
MAD2L2 is affected by 2,3,7,8-tetrachlorodibenzodioxine [PMID 12377990, 33387578]; 5-fluorouracil [PMID 16803524]; Aflatoxin B2 alpha [PMID 30157460]; CGP 52608 [PMID 28238834]; Copper [PMID 30911355]; aflatoxin B1 [PMID 27153756, 30157460]; all-trans-retinoic acid [PMID 33167477]; arsenite(3-) [PMID 32406909]; benzo[a]pyrene [PMID 27901495]; carbamazepine [PMID 25979313]; chelator [PMID 30911355]; cisplatin [PMID 16803524]; copper(II) sulfate [PMID 19549813]; coumestrol [PMID 19167446]; doxorubicin [PMID 29803840]; methyl methanesulfonate [PMID 23649840]; nickel atom [PMID 25583101]; ozone [PMID 35430440]; sodium arsenite [PMID 34032870]; testosterone [PMID 33359661]; valproic acid [PMID 21427059, 23179753, 27188386, 29154799].
MAD2L2 is in a complex with G3BP1; RORA.